Equation: pentalenene + 4 reduced [2Fe-2S]-[ferredoxin] + 2 O2 + 4 H(+) = pentalen-13-al + 4 oxidized [2Fe-2S]-[ferredoxin] + 3 H2O
Participants:
- pentalenene: CHEBI:17251; formula C15H24, charge 0; SMILES CC1=C[C@@H]2CC(C)(C)C[C@@]23[C@H](C)CC[C@@H]13
- 4 x reduced [2Fe-2S]-[ferredoxin]: GENERIC:10001; reactive part [2Fe-2S](1+) (CHEBI:33738)
- 4 x H(+) [hydron]: CHEBI:15378; formula H, charge 1; SMILES [H+]
- 2 x O2 [dioxygen]: CHEBI:15379; formula O2, charge 0; SMILES O=O
- pentalen-13-al: CHEBI:63244; formula C15H22O, charge 0; SMILES C[C@@H]1CC[C@H]2C(C=O)=C[C@@H]3CC(C)(C)C[C@@]132
- 4 x oxidized [2Fe-2S]-[ferredoxin]: GENERIC:10000; reactive part [2Fe-2S](2+) (CHEBI:33737)
- 3 x H2O [water]: CHEBI:15377; formula H2O, charge 0; SMILES O
Reaction SMILES (left to right): [H][C@@]12CC[C@@H](C)[C@@]13CC(C)(C)C[C@@]3([H])C=C2C.S1[Fe]S[Fe+]1.S1[Fe]S[Fe+]1.S1[Fe]S[Fe+]1.S1[Fe]S[Fe+]1.O=O.O=O.[H+].[H+].[H+].[H+]>>[H][C@@]12CC[C@@H](C)[C@@]13CC(C)(C)C[C@@]3([H])C=C2C=O.S1[Fe+]S[Fe+]1.S1[Fe+]S[Fe+]1.S1[Fe+]S[Fe+]1.S1[Fe+]S[Fe+]1.[H]O[H].[H]O[H].[H]O[H]
Status: approved, chemically balanced.

Enzymes curated in Swiss-Prot (1 proteins, 1 organisms):
- Streptomyces avermitilis (strain ATCC 31267 / DSM 46492 / JCM 5070 / NBRC 14893 / NCIMB 12804 / NRRL 8165 / MA-4680): ptlI (Q82IY3; experimental; PMID:17017767)

Literature: PMID:17017767

Enzyme classification: EC 1.14.15.32, pentalenene oxygenase
Cross-references: MetaCyc RXN-13400; KEGG R09814
Comment: Multi-step reaction: RHEA:31703 and RHEA:31707.
Rhea entry RHEA:31699.
